Relations of Homo sapiens TMPPE in Comparative Toxicogenomics Database, through Pathway Commons

TMPPE is affected by 17beta-estradiol [PMID 31614463]; N(alpha)-methyl-L-tryptophan [PMID 31054353]; aristolochic acid A [PMID 33212167]; doxorubicin [PMID 29803840]; ozone [PMID 35430440].